Candidate Homo sapiens genes, from OCR of the figure and alias matching: PDE7B, PDE10A, PDE4B, PDE8B, PDE1B, PDE4A, PDE1C, PDE3A, PDE2A, PDE3B, PDE6C, PDE9A, AR, PDE1A, PDE11A, PDE6B, PDE4D, PDE6A, PDE7A, MFAP1, PDE4C, PDE8A

Caption: Synaptic model of caffeine-MDMA interactions. MDMA stimulates 5-HT release and also provokes dopamine release, subsequent to 5-HT2 receptor activation on the dopaminergic nerve terminal. Increased dopamine release subsequently leads to the activation of postsynaptic dopamine D1 receptors, leading to D1-mediated changes including hyperthermia. Caffeine may interact with this process by (i) facilitating dopamine release via a pre-synaptic adenosine A1-dependent mechanism; (ii) inhibiting PDE and thereby inducing an accumulation of intracellular cAMP following dopamine D1 receptor activation. With respect to hyperthermic responses, results to date would seem to favour the latter possibility as the influence of caffeine on MDMA-induced dopamine release was restricted to the striatum. Via inhibition of PDE, caffeine prevents cAMP metabolism and augments the activity of the PKA pathway, thereby increasing the phosphorylation of CREB and DARPP-32 in the hypothalamus. Additional mechanisms may also be possible, including (iii) inhibition of adenosine A2A receptors and (iv) prevention of intracellular cAMP breakdown following adenosine receptor blockade. It appears that both PDE inhibition and adenosine receptor antagonism in combination are required to mimic the hyperthermic interaction between caffeine and MDMA, suggestive of a synergistic interaction between these two pharmacological actions of caffeine. Activation of pre-synaptic dopamine D2 receptors inhibits dopamine release, leading to opposing physiological responses to MDMA under specific conditions (i.e. hypothermia in singly housed rats or in low ambient temperatures). In this regard, it is proposed that co-administration with caffeine leads to a switch from dopamine D2 receptor activation to promotion of a dopamine D1 receptor-mediated response, consistent with an overall augmentation of dopaminergic transmission (v). With regard to postsynaptic dopamine D2 receptors, co-administration with caffeine inhibits adenosine A2A receptors, which are physiologically negatively coupled with postsynaptic dopamine D2 receptors, leading to an enhancement of dopamine D2-related responses (vi). Postsynaptic dopamine D1 and D2 receptors operate synergistically in a number of synaptic regions (vii). The cascade of reactions signals the convergent inter- and intracellular points at which the pharmacodynamic actions of caffeine and MDMA may interact and which may account for the profound behavioural and physiological changes, which are characteristic of this drug interaction.
Paper: Caffeine provokes adverse interactions with 3,4-methylenedioxymethamphetamine (MDMA, ‘ecstasy’) and related psychostimulants: mechanisms and mediators. N Vanattou-Saïfoudine, et al. Br J Pharmacol. 2012 Nov;167(5):946-959. PMC3492978, Figure 2
Pathway figure: Synaptic model of caffeine-MDMA interactions
